Trichlormethiazide
Rattus norvegicus, Comparative Toxicogenomics Database, MeSH D014237

Effects on cell and tissue processes:
- [Hydralazine co-treated with Trichlormethiazide] results in decreased regulation of blood pressure, in Cardiovascular System (PMID 1860704)
